Fluorobenzenes
Danio rerio, Comparative Toxicogenomics Database, MeSH D005464

Interactions in context:
- Fluorobenzenes inhibits the reaction [Triiodothyronine binds to THRB protein] (PMID 29409039)
